26-aminocholesterol
Homo sapiens, Comparative Toxicogenomics Database, MeSH C058194

26-aminocholesterol results in decreased activity of protein:
- HMGCR (PMID 7749852)
